Curated chemical-gene interactions, Comparative Toxicogenomics Database
Organism: Mesocricetus auratus

Interactions in context:
- the compound inhibits the reaction [ADRA1A protein results in increased susceptibility to Phenylephrine] (PMID 18604236)

Compound: 5-methylurapidil (MeSH C057446)
